EMSY (Homo sapiens): relations recorded in Comparative Toxicogenomics Database
This database curates links between chemicals and genes. Its gene-to-gene pairs are inferred by rule, often only because both genes are linked to the same chemical, so the cited papers may not show a direct effect.

EMSY has its expression controlled by NOG [PMID 27188386].
EMSY has its state changed by AQP7 [PMID 11972053, 32406909]; AQP9 [PMID 11972053, 19341753, 32406909]; AS3MT [PMID 28537708, 32406909]; CTSL [PMID 23968587, 32406909]; GSTO1 [PMID 16930657, 32406909]; OGA; PNP [PMID 12928150, 19248796, 32406909]; SLCO1B1 [PMID 16479312, 32406909].
EMSY is affected by 2,2',4,4'-Tetrabromodiphenyl ether [PMID 19095052]; 4,4'-sulfonyldiphenol [PMID 31601247]; FR900359 [PMID 37730182]; Selenium [PMID 19244175]; Vitamin E [PMID 19244175]; aristolochic acid A [PMID 33212167]; arsenite(3-) [PMID 32406909]; atrazine [PMID 22378314]; benzo[a]pyrene diol epoxide I [PMID 19150397]; butanal [PMID 26079696]; cadmium atom [PMID 35301059]; caffeine [PMID 35688186]; coumarin [PMID 35688186]; diazinon [PMID 22964155]; dorsomorphin [PMID 27188386]; doxorubicin [PMID 29803840]; entinostat [PMID 26272509, 27188386]; enzyme inhibitor [PMID 23301498]; ethyl methanesulfonate [PMID 23649840]; formaldehyde [PMID 20655997]; gallic acid [PMID 34408198]; methyl methanesulfonate [PMID 23649840]; methylmercury chloride [PMID 28001369]; pentanal [PMID 26079696]; phenylmercury acetate [PMID 26272509, 27188386].
EMSY is affected by trichostatin A [PMID 24935251, 26272509, 27188386]; valproic acid [PMID 23179753, 24383497, 25192806, 25979313, 26272509, 27188386 and 2 more]; vorinostat [PMID 27188386].
EMSY is in a complex with G3BP1.